Curated chemical-gene interactions, Comparative Toxicogenomics Database (part 2 of 28)
Organism: Homo sapiens

- [the compound Chloride results in increased abundance of the compound] which results in decreased expression of ACTG2 mRNA (PMID 35301059)
- [the compound Chloride results in increased abundance of the compound] which results in increased expression of ACTL6A mRNA (PMID 35301059)
- [the compound Chloride results in increased abundance of the compound] which results in decreased expression of ACTL7B mRNA (PMID 35301059)
- [the compound Chloride results in increased abundance of the compound] which results in decreased expression of ACTN2 mRNA (PMID 35301059)
- [the compound Chloride results in increased abundance of the compound] which results in increased expression of ACTR10 mRNA (PMID 35301059)
- [the compound Chloride results in increased abundance of the compound] which results in increased expression of ACTR3 mRNA (PMID 35301059)
- [the compound Chloride results in increased abundance of the compound] which results in increased expression of ACTR5 mRNA (PMID 35301059)
- [the compound Chloride results in increased abundance of the compound] which results in increased expression of ACTR6 mRNA (PMID 35301059)
- [the compound Chloride results in increased abundance of the compound] which results in increased expression of ACTR8 mRNA (PMID 35301059)
- [the compound Chloride results in increased abundance of the compound] which results in increased expression of ACTRT3 mRNA (PMID 35301059)
- ACVR1B protein affects the reaction [[the compound Chloride results in increased abundance of the compound] which results in increased phosphorylation of MAP1LC3B protein] (PMID 30804470)
- ACVR1B protein affects the reaction [[the compound Chloride results in increased abundance of the compound] which results in increased phosphorylation of MAPK1 protein] (PMID 30804470)
- ACVR1B protein affects the reaction [[the compound Chloride results in increased abundance of the compound] which results in increased phosphorylation of MAPK3 protein] (PMID 30804470)
- ACVR1B protein affects the reaction [[the compound Chloride results in increased abundance of the compound] which results in increased phosphorylation of SMAD2 protein] (PMID 30804470)
- [the compound Chloride results in increased abundance of the compound] which results in increased expression of ACVR1B mRNA (PMID 35301059)
- [the compound Chloride results in increased abundance of the compound] which results in decreased expression of ACVRL1 mRNA (PMID 35301059)
- [the compound Chloride results in increased abundance of the compound] which results in increased expression of ACY1 mRNA (PMID 35301059)
- [the compound Chloride results in increased abundance of the compound] which results in decreased expression of ACY3 mRNA (PMID 35301059)
- 2-bromopalmitate inhibits the reaction [[the compound Chloride results in increased abundance of the compound] which results in increased palmitoylation of ADAM10 protein] (PMID 38195004)
- [the compound Chloride results in increased abundance of the compound] which results in increased palmitoylation of ADAM10 protein (PMID 38195004)
- [the compound Chloride results in increased abundance of the compound] which results in decreased expression of ADAM21 mRNA (PMID 35301059)
- [the compound Chloride results in increased abundance of the compound] which results in decreased expression of ADAM29 mRNA (PMID 35301059)
- [the compound Chloride results in increased abundance of the compound] which results in increased expression of ADAMTS10 mRNA (PMID 35301059)
- [the compound Chloride results in increased abundance of the compound] which results in decreased expression of ADAMTS18 mRNA (PMID 35301059)
- [the compound Chloride results in increased abundance of the compound] which results in decreased expression of ADAMTS9 mRNA (PMID 29741670)
- [the compound Chloride results in increased abundance of the compound] which results in increased expression of ADAP1 mRNA (PMID 31738976)
- 2-bromopalmitate inhibits the reaction [[the compound Chloride results in increased abundance of the compound] which results in increased palmitoylation of ADCY6 protein] (PMID 38195004)
- [the compound Chloride results in increased abundance of the compound] which results in increased palmitoylation of ADCY6 protein (PMID 38195004)
- [the compound Chloride results in increased abundance of the compound] which results in increased expression of ADGRA3 mRNA (PMID 35301059)
- [the compound Chloride results in increased abundance of the compound] which results in increased expression of ADGRE5 mRNA (PMID 35301059)
- [the compound Chloride results in increased abundance of the compound] which results in increased expression of ADGRF1 mRNA (PMID 29741670)
- [the compound Chloride results in increased abundance of the compound] which results in increased expression of ADH1B mRNA (PMID 35301059)
- 2-bromopalmitate inhibits the reaction [[the compound Chloride results in increased abundance of the compound] which results in increased palmitoylation of ADH5 protein] (PMID 38195004)
- [the compound Chloride results in increased abundance of the compound] which results in increased palmitoylation of ADH5 protein (PMID 38195004)
- [the compound Chloride results in increased abundance of the compound] which results in increased expression of ADH6 mRNA (PMID 35301059)
- [the compound Chloride results in increased abundance of the compound] which results in increased expression of ADISSP mRNA (PMID 35301059)
- [the compound Chloride results in increased abundance of the compound] which results in increased expression of ADK mRNA (PMID 31738976)
- [the compound Chloride results in increased abundance of the compound] which results in decreased expression of ADM5 mRNA (PMID 35301059)
- Fulvestrant inhibits the reaction [the compound results in increased expression of ADORA1 mRNA] (PMID 31646340)
- [the compound analog co-treated with Selenium analog co-treated with zinc sulfide analog] results in increased expression of ADORA2A mRNA (PMID 21481475)
- [the compound Chloride results in increased abundance of the compound] which results in increased expression of ADSS2 mRNA (PMID 35301059)
- [the compound Chloride results in increased abundance of the compound] which results in decreased expression of AEBP1 mRNA (PMID 29741670)
- [the compound Chloride results in increased abundance of the compound] which results in decreased expression of AFF1 mRNA (PMID 35301059)
- [the compound Chloride results in increased abundance of the compound] which results in decreased expression of AFF2 mRNA (PMID 35301059)
- [the compound Chloride results in increased abundance of the compound] which results in increased expression of AFG2A mRNA (PMID 35301059)
- AFM protein binds to the compound (PMID 23896426)
- [the compound Chloride results in increased abundance of the compound] which results in decreased expression of AGAP5 mRNA (PMID 35301059)
- [the compound Chloride results in increased abundance of the compound] which results in increased expression of AGL mRNA (PMID 35301059)
- [the compound Chloride results in increased abundance of the compound] which results in increased expression of AGPAT2 mRNA (PMID 35301059)
- [the compound Chloride results in increased abundance of the compound] which results in increased expression of AGPAT5 mRNA (PMID 35301059)
- [the compound Chloride results in increased abundance of the compound] which results in increased expression of AGPS mRNA (PMID 35301059)
- [the compound Chloride results in increased abundance of the compound] which results in increased expression of AGRP mRNA (PMID 31738976)
- AGT protein binds to the compound (PMID 23896426)
- [the compound Chloride results in increased abundance of the compound] which results in decreased expression of AGT mRNA (PMID 36602393)
- [the compound Chloride results in increased abundance of the compound] which results in increased expression of AHCY protein (PMID 33040242)
- [the compound Chloride results in increased abundance of the compound] which results in decreased expression of AHDC1 mRNA (PMID 35301059)
- [the compound Chloride results in increased abundance of the compound] which results in increased expression of AHNAK mRNA (PMID 35301059)
- [the compound Chloride results in increased abundance of the compound] which results in increased expression of AHRR mRNA (PMID 35301059)
- [the compound Chloride results in increased abundance of the compound] which results in decreased expression of AIF1 mRNA (PMID 35301059)
- [the compound Chloride results in increased abundance of the compound] which results in increased expression of AIFM1 mRNA (PMID 35301059)
- [the compound Chloride results in increased abundance of the compound] which results in increased expression of AIFM2 mRNA (PMID 35301059)
- [the compound Chloride results in increased abundance of the compound] which results in decreased expression of AKAP12 mRNA (PMID 29741670)
- [the compound Chloride results in increased abundance of the compound] which results in decreased expression of AKAP4 mRNA (PMID 35301059)
- [the compound Chloride results in increased abundance of the compound] which results in increased expression of AKR1A1 mRNA (PMID 35301059)
- [the compound Chloride results in increased abundance of the compound] which results in increased expression of AKR1C1 mRNA (PMID 29741670, 31738976)
- [the compound Chloride results in increased abundance of the compound] which results in increased expression of AKR1C2 mRNA (PMID 29741670)
- [the compound Chloride results in increased abundance of the compound] which results in increased expression of AKR1C3 mRNA (PMID 29741670, 31738976, 35301059)
- [the compound Chloride results in increased abundance of the compound] which results in increased expression of AKR7A2 mRNA (PMID 35301059)
- 2-(4-morpholinyl)-8-phenyl-4H-1-benzopyran-4-one inhibits the reaction [[the compound Chloride results in increased abundance of the compound] which results in increased phosphorylation of AKT1 protein] (PMID 33075233)
- 2-(4-morpholinyl)-8-phenyl-4H-1-benzopyran-4-one inhibits the reaction [the compound results in increased phosphorylation of AKT1 protein] (PMID 29993192)
- 2-(5-benzo(1,3)dioxol-5-yl-2-tert-butyl-3H-imidazol-4-yl)-6-methylpyridine hydrochloride inhibits the reaction [[the compound Chloride results in increased abundance of the compound] which results in increased phosphorylation of AKT1 protein] (PMID 30804470)
- 4-(5-benzo(1,3)dioxol-5-yl-4-pyridin-2-yl-1H-imidazol-2-yl)benzamide inhibits the reaction [[the compound Chloride results in increased abundance of the compound] which results in increased phosphorylation of AKT1 protein] (PMID 30804470)
- acetovanillone inhibits the reaction [the compound results in increased phosphorylation of AKT1 protein] (PMID 26514923)
- Acetylcysteine inhibits the reaction [the compound results in increased phosphorylation of AKT1 protein] (PMID 26514923)
- [the compound Chloride results in increased abundance of the compound] inhibits the reaction [Palmitic Acid results in decreased phosphorylation of AKT1 protein] (PMID 39296152)
- [[the compound Chloride results in increased abundance of the compound] which co-treated with fenvalerate] results in increased phosphorylation of AKT1 protein (PMID 28949029)
- [the compound Chloride results in increased abundance of the compound] which results in decreased phosphorylation of AKT1 protein (PMID 30478740)
- [the compound Chloride results in increased abundance of the compound] which results in increased phosphorylation of AKT1 protein (PMID 30804470, 33075233)
- Catechin inhibits the reaction [the compound results in increased phosphorylation of AKT1 protein] (PMID 29993192)
- CAT protein inhibits the reaction [the compound results in increased phosphorylation of AKT1 protein] (PMID 22884995)
- diphenyleneiodonium inhibits the reaction [the compound results in increased phosphorylation of AKT1 protein] (PMID 26514923)
- Fulvestrant inhibits the reaction [the compound results in increased phosphorylation of AKT1 protein] (PMID 17125913)
- geldanamycin inhibits the reaction [the compound results in increased phosphorylation of AKT1 protein] (PMID 29993192)
- [Glucose co-treated with the compound] results in increased phosphorylation of AKT1 protein (PMID 39191366)
- N-(4-methoxybenzyl)-N'-(5-nitro-1,3-thiazol-2-yl)urea inhibits the reaction [[the compound Chloride results in increased abundance of the compound] which results in decreased phosphorylation of AKT1 protein] (PMID 30478740)
- SOD1 protein inhibits the reaction [the compound results in increased phosphorylation of AKT1 protein] (PMID 22884995)
- SOD2 protein inhibits the reaction [the compound results in increased phosphorylation of AKT1 protein] (PMID 22884995)
- [the compound Chloride results in increased abundance of the compound] which results in decreased expression of AKT1S1 mRNA (PMID 35301059)
- the compound affects the reaction [[Zinc co-treated with Dithiothreitol] inhibits the reaction [Lead results in decreased activity of ALAD protein]] (PMID 21910133)
- ALB protein binds to the compound (PMID 23896426)
- 2-bromopalmitate inhibits the reaction [[the compound Chloride results in increased abundance of the compound] which results in increased palmitoylation of ALCAM protein] (PMID 38195004)
- [the compound Chloride results in increased abundance of the compound] which results in increased palmitoylation of ALCAM protein (PMID 38195004)
- [the compound Chloride results in increased abundance of the compound] which results in increased expression of ALDH3A2 mRNA (PMID 29741670, 35301059)
- [the compound Chloride results in increased abundance of the compound] which results in increased expression of ALDH9A1 mRNA (PMID 35301059)
- the compound inhibits the reaction [Oxygen deficiency results in increased expression of ALDOA mRNA] (PMID 10866824)
- [the compound Chloride results in increased abundance of the compound] which results in decreased expression of ALG12 mRNA (PMID 35301059)
- [the compound Chloride results in increased abundance of the compound] which results in increased expression of ALG14 mRNA (PMID 35301059)
- [the compound Chloride results in increased abundance of the compound] which results in decreased expression of ALG3 mRNA (PMID 35301059)
- [the compound Chloride results in increased abundance of the compound] which results in increased expression of ALG5 mRNA (PMID 35301059)
- [the compound Chloride results in increased abundance of the compound] which results in increased expression of ALG6 mRNA (PMID 35301059)
- [cadmium sulfate results in increased abundance of the compound] which results in decreased expression of ALKBH5 mRNA (PMID 39725363)
- [cadmium sulfate results in increased abundance of the compound] which results in decreased expression of ALKBH5 protein (PMID 39725363)
- [the compound co-treated with Lead] results in increased expression of ALPI protein (PMID 23806787)
- [the compound Chloride results in increased abundance of the compound] which results in decreased expression of ALPL mRNA (PMID 32522577)
- AMBP protein binds to the compound (PMID 23896426)
- [the compound Chloride results in increased abundance of the compound] which results in decreased expression of AMBP mRNA (PMID 36602393)
- [the compound Chloride results in increased abundance of the compound] which results in increased expression of AMD1 mRNA (PMID 35301059)
- [the compound Chloride results in increased abundance of the compound] which results in decreased expression of AMER3 mRNA (PMID 35301059)
- [the compound Chloride results in increased abundance of the compound] which results in increased expression of AMIGO2 mRNA (PMID 35301059)
- [the compound Chloride results in increased abundance of the compound] which results in increased expression of AMN mRNA (PMID 35301059)
- [the compound Chloride results in increased abundance of the compound] which results in decreased expression of AMOTL1 mRNA (PMID 35301059)
- [the compound Chloride results in increased abundance of the compound] which results in increased expression of AMOTL2 mRNA (PMID 35301059)
- [the compound Chloride results in increased abundance of the compound] which results in increased expression of AMY1A mRNA (PMID 35301059)
- [the compound Chloride results in increased abundance of the compound] which results in increased expression of ANAPC16 mRNA (PMID 35301059)
- [the compound Chloride results in increased abundance of the compound] which results in increased expression of ANAPC4 mRNA (PMID 35301059)
- [the compound Chloride results in increased abundance of the compound] which results in increased expression of ANK2 mRNA (PMID 35301059)
- [the compound Chloride results in increased abundance of the compound] which results in increased expression of ANKAR mRNA (PMID 35301059)
- 2-bromopalmitate inhibits the reaction [[the compound Chloride results in increased abundance of the compound] which results in increased palmitoylation of ANKFY1 protein] (PMID 38195004)
- [the compound Chloride results in increased abundance of the compound] which results in increased palmitoylation of ANKFY1 protein (PMID 38195004)
- [the compound Chloride results in increased abundance of the compound] which results in decreased expression of ANKH mRNA (PMID 35301059)
- [the compound Chloride results in increased abundance of the compound] which results in increased expression of ANKHD1 mRNA (PMID 35301059)
- [the compound Chloride results in increased abundance of the compound] which results in decreased expression of ANKRD13C-DT mRNA (PMID 35301059)
- [the compound Chloride results in increased abundance of the compound] which results in increased expression of ANKRD20A3P mRNA (PMID 35301059)
- [the compound Chloride results in increased abundance of the compound] which results in increased expression of ANKRD33B mRNA (PMID 35301059)
- [the compound Chloride results in increased abundance of the compound] which results in increased expression of ANKRD36C mRNA (PMID 35301059)
- [the compound Chloride results in increased abundance of the compound] which results in decreased expression of ANKRD40 mRNA (PMID 35301059)
- [the compound Chloride results in increased abundance of the compound] which results in increased expression of ANKRD44 mRNA (PMID 35301059)
- [the compound Chloride results in increased abundance of the compound] which results in decreased expression of ANKRD62 mRNA (PMID 35301059)
- [the compound Chloride results in increased abundance of the compound] which results in decreased expression of ANKRD7 mRNA (PMID 35301059)
- [the compound Chloride results in increased abundance of the compound] which results in increased expression of ANKRD7 mRNA (PMID 36602393)
- [the compound Chloride results in increased abundance of the compound] which results in increased expression of ANKRD9 mRNA (PMID 35301059)
- [the compound Chloride results in increased abundance of the compound] which results in decreased expression of ANO10 mRNA (PMID 35301059)
- 2-bromopalmitate inhibits the reaction [[the compound Chloride results in increased abundance of the compound] which results in increased palmitoylation of ANO6 protein] (PMID 38195004)
- [the compound Chloride results in increased abundance of the compound] which results in increased palmitoylation of ANO6 protein (PMID 38195004)
- 2-bromopalmitate inhibits the reaction [[the compound Chloride results in increased abundance of the compound] which results in increased palmitoylation of ANPEP protein] (PMID 38195004)
- [the compound Chloride results in increased abundance of the compound] which results in decreased expression of ANPEP mRNA (PMID 29741670)
- [the compound Chloride results in increased abundance of the compound] which results in increased palmitoylation of ANPEP protein (PMID 38195004)
- [the compound Chloride results in increased abundance of the compound] which results in decreased expression of ANTXR1 mRNA (PMID 35301059)
- [the compound Chloride results in increased abundance of the compound] which results in increased expression of ANXA1 mRNA (PMID 31738976)
- [the compound Chloride results in increased abundance of the compound] which results in increased expression of ANXA1 protein (PMID 33040242)
- 2-bromopalmitate inhibits the reaction [[the compound Chloride results in increased abundance of the compound] which results in increased palmitoylation of ANXA11 protein] (PMID 38195004)
- [the compound Chloride results in increased abundance of the compound] which results in increased palmitoylation of ANXA11 protein (PMID 38195004)
- [the compound Chloride results in increased abundance of the compound] which results in increased expression of ANXA7 mRNA (PMID 35301059)
- [the compound Chloride results in increased abundance of the compound] which results in increased expression of AOX1 mRNA (PMID 35301059)
- [the compound Chloride results in increased abundance of the compound] which results in decreased expression of AP1M2 mRNA (PMID 35301059)
- [the compound Chloride results in increased abundance of the compound] which results in increased expression of AP1S1 mRNA (PMID 35301059)
- 2-bromopalmitate inhibits the reaction [[the compound Chloride results in increased abundance of the compound] which results in increased palmitoylation of AP2S1 protein] (PMID 38195004)
- [the compound Chloride results in increased abundance of the compound] which results in increased expression of AP2S1 mRNA (PMID 35301059)
- [the compound Chloride results in increased abundance of the compound] which results in increased palmitoylation of AP2S1 protein (PMID 38195004)
- the compound inhibits the reaction [Fulvestrant results in decreased expression of AP3B1 mRNA] (PMID 31646340)
- Fulvestrant inhibits the reaction [the compound results in decreased expression of AP3B1 mRNA] (PMID 31646340)
- [the compound Chloride results in increased abundance of the compound] which results in increased expression of AP4B1 mRNA (PMID 35301059)
- Selenium inhibits the reaction [the compound results in increased expression of APBA2 mRNA] (PMID 34773240)
- [the compound Chloride results in increased abundance of the compound] which results in decreased expression of APBB2 mRNA (PMID 35301059)
- APCS protein binds to the compound (PMID 23896426)
- [the compound Chloride results in increased abundance of the compound] which results in increased expression of APEH mRNA (PMID 35301059)
- TP53 protein affects the reaction [the compound affects the activity of APEX1 protein] (PMID 21605570)
- TP53 protein affects the reaction [the compound affects the expression of APEX1 mRNA] (PMID 21605570)
- [the compound Chloride results in increased abundance of the compound] which results in increased expression of API5 mRNA (PMID 35301059)
- [the compound Chloride results in increased abundance of the compound] which results in increased expression of APIP mRNA (PMID 35301059)
- the compound inhibits the reaction [Fulvestrant results in increased expression of APLF mRNA] (PMID 31646340)
- [the compound Chloride results in increased abundance of the compound] which results in increased expression of APMAP mRNA (PMID 35301059)
- APOA1 protein binds to the compound (PMID 23896426)
- [the compound Chloride results in increased abundance of the compound] which results in decreased expression of APOA1 mRNA (PMID 36602393)
- APOA2 protein binds to the compound (PMID 23896426)
- [the compound Chloride results in increased abundance of the compound] which results in decreased expression of APOA2 mRNA (PMID 36602393)
- APOA4 protein binds to the compound (PMID 23896426)
- APOB protein binds to the compound (PMID 23896426)
- [the compound Chloride results in increased abundance of the compound] which results in decreased expression of APOB mRNA (PMID 36602393)
- [the compound Chloride results in increased abundance of the compound] which results in decreased expression of APOBEC3G mRNA (PMID 35301059)
- [the compound Chloride results in increased abundance of the compound] which results in decreased expression of APOC2 mRNA (PMID 35301059)
- [the compound Chloride results in increased abundance of the compound] which results in decreased expression of APOD mRNA (PMID 29741670)
- APOE protein alternative form affects the susceptibility to the compound (PMID 34912029)
- [APOE protein alternative form affects the susceptibility to the compound] which affects the expression of TNF mRNA (PMID 34912029)
- [APOE protein alternative form affects the susceptibility to the compound] which results in decreased abundance of Lactic Acid (PMID 34912029)
- [APOE protein alternative form affects the susceptibility to the compound] which results in decreased expression of CYP2A5 mRNA (PMID 34912029)
- [APOE protein alternative form affects the susceptibility to the compound] which results in decreased expression of CYP2B9 mRNA (PMID 34912029)
- [APOE protein alternative form affects the susceptibility to the compound] which results in decreased expression of CYP2C38 mRNA (PMID 34912029)
- [APOE protein alternative form affects the susceptibility to the compound] which results in decreased expression of CYP2D9 mRNA (PMID 34912029)
- [APOE protein alternative form affects the susceptibility to the compound] which results in increased expression of CYP1A2 mRNA (PMID 34912029)
- [APOE protein alternative form affects the susceptibility to the compound] which results in increased expression of IL1B mRNA (PMID 34912029)
- APOE protein alternative form results in increased susceptibility to the compound (PMID 35878927)
- [APOE protein alternative form results in increased susceptibility to the compound] which affects the expression of ATP6V0D2 mRNA (PMID 35878927)
- [APOE protein alternative form results in increased susceptibility to the compound] which affects the expression of CYP2G1 mRNA (PMID 35878927)
- [APOE protein alternative form results in increased susceptibility to the compound] which affects the expression of SLC30A10 mRNA (PMID 35878927)
- [APOE protein alternative form results in increased susceptibility to the compound] which results in decreased expression of CYP1A2 mRNA (PMID 35878927)
- [APOE protein alternative form results in increased susceptibility to the compound] which results in decreased expression of CYP2A12 mRNA (PMID 35878927)
- [APOE protein alternative form results in increased susceptibility to the compound] which results in decreased expression of SLC16A1 mRNA (PMID 35878927)
- [APOE protein alternative form results in increased susceptibility to the compound] which results in decreased expression of SLC17A4 mRNA (PMID 35878927)
- [APOE protein alternative form results in increased susceptibility to the compound] which results in decreased expression of SLC39A10 mRNA (PMID 35878927)
- [APOE protein alternative form results in increased susceptibility to the compound] which results in decreased expression of SLC3A2 mRNA (PMID 35878927)
- [APOE protein alternative form results in increased susceptibility to the compound] which results in decreased expression of SLC45A3 mRNA (PMID 35878927)
- [APOE protein alternative form results in increased susceptibility to the compound] which results in decreased expression of SULT2B1 mRNA (PMID 35878927)
- [APOE protein alternative form results in increased susceptibility to the compound] which results in increased expression of ATP5S mRNA (PMID 35878927)
- [APOE protein alternative form results in increased susceptibility to the compound] which results in increased expression of ATP6V1E1 mRNA (PMID 35878927)
- [APOE protein alternative form results in increased susceptibility to the compound] which results in increased expression of CYP2A4 mRNA (PMID 35878927)
- [APOE protein alternative form results in increased susceptibility to the compound] which results in increased expression of CYP2A5 mRNA (PMID 35878927)
- [APOE protein alternative form results in increased susceptibility to the compound] which results in increased expression of CYP2J12 mRNA (PMID 35878927)
- [APOE protein alternative form results in increased susceptibility to the compound] which results in increased expression of CYP2J6 mRNA (PMID 35878927)
- [APOE protein alternative form results in increased susceptibility to the compound] which results in increased expression of CYP3A11 mRNA (PMID 35878927)
- [APOE protein alternative form results in increased susceptibility to the compound] which results in increased expression of CYP3A13 mRNA (PMID 35878927)
- [APOE protein alternative form results in increased susceptibility to the compound] which results in increased expression of CYP7A1 mRNA (PMID 35878927)
- [APOE protein alternative form results in increased susceptibility to the compound] which results in increased expression of GSTA1 mRNA (PMID 35878927)
- [APOE protein alternative form results in increased susceptibility to the compound] which results in increased expression of GSTM1 mRNA (PMID 35878927)
- [APOE protein alternative form results in increased susceptibility to the compound] which results in increased expression of SLC12A9 mRNA (PMID 35878927)
- [APOE protein alternative form results in increased susceptibility to the compound] which results in increased expression of SLC25A10 mRNA (PMID 35878927)
- [APOE protein alternative form results in increased susceptibility to the compound] which results in increased expression of SLC25A4 mRNA (PMID 35878927)
- [APOE protein alternative form results in increased susceptibility to the compound] which results in increased expression of SLC35D2 mRNA (PMID 35878927)
- [APOE protein alternative form results in increased susceptibility to the compound] which results in increased expression of SLC35F5 mRNA (PMID 35878927)

Compound: Cadmium (MeSH D002104)
